hspd1 (ZFIN:ZDB-GENE-021206-1)
Organism: Danio rerio
Type: Gene Ontology causal activity model

Annotated activities:
- hspd1 acts causally upstream of or within tissue regeneration [PMID 16204379]
- hspd1 acts causally upstream of or within fin regeneration [PMID 16204379]
Other statements:
- hspd1 (located in mitochondrial matrix) [PMID 19429680]